MNXR195057: tyrosine--tRNA ligase

Reaction: Tyrosyl adenylate + diphosphate = ATP + L-tyrosine
Not balanced or not checked.
Compounds:
- Tyrosyl adenylate (MNXM1133060; sabiorkM:31813), C19H25N6O8P, charge 0, SMILES NC1=C2N=CN([C@@H]3O[C@H](COP(=O)(O)OC[C@@H](N)CC4=CC=C(O)C=C4)[C@@H](O)[C@H]3O)C2=NC=N1
- diphosphate (MNXM11; chebi:33019), HO7P2, charge -3, SMILES [H]OP(=O)([O-])OP(=O)([O-])[O-]
- ATP (MNXM3; chebi:30616), C10H12N5O13P3, charge -4, SMILES NC1=NC=NC2=C1N=CN2[C@@H]1O[C@H](COP(=O)([O-])OP(=O)([O-])OP(=O)([O-])[O-])[C@@H](O)[C@H]1O
- L-tyrosine (MNXM76; chebi:58315), C9H11NO3, charge 0, SMILES [NH3+][C@@H](CC1=CC=C(O)C=C1)C(=O)[O-]
EC numbers: 6.1.1.1 (tyrosine--tRNA ligase)

The same reaction in each source database:
- SABIO-RK 15655: ATP + L-Tyrosine = Diphosphate + Tyrosyl adenylate
